Curated chemical-gene interactions, Comparative Toxicogenomics Database
Organism: Homo sapiens

The compound results in increased expression of mRNA:
- AHR (PMID 39923831)

The compound results in decreased expression of mRNA:
- ARNT (PMID 39923831)

The compound results in decreased expression of protein:
- ARNT (PMID 39923831)

Compound: 5-hydroxy-4-phenylbutenolide (MeSH C000622041)
